# monocyte to macrophage differentiation protein
KEGG ortholog K11064
Symbol: MMD

[Functional classification]
  KEGG Orthology (KO) > Not Included in Pathway or Brite > Unclassified: signaling and cellular processes > Structural proteins

[Genes in model organisms]
  Homo sapiens (human): MMD2, MMD
  Mus musculus (house mouse): Mmd, Mmd2
  Drosophila melanogaster (fruit fly): CG4615
  Caenorhabditis elegans (nematode): Y71G12B.23, Y71G12B.35
  Rattus norvegicus (rat): Mmd, Mmd2
  Danio rerio (zebrafish): 103909971, mmd2a, mmd

[References]
  Rehli M et al. Molecular cloning of a novel macrophage maturation-associated transcript encoding a protein with several potential transmembrane domains. Biochem Biophys Res Commun 217:661-7 (1995) PMID:7503749
  Jin T et al. PAQR10 and PAQR11 mediate Ras signaling in the Golgi apparatus. Cell Res 22:661-76 (2012) doi:10.1038/cr.2011.161
